H1f8 (MGI:MGI:2176207)
Organism: Mus musculus
Type: Gene Ontology causal activity model

Annotated activities:
- H1f8 has DNA binding [sequence alignment: PMID 11171391]
- H1f8 acts causally upstream of or within nucleosome assembly [sequence alignment: PMID 11171391]
Other statements:
- H1f8 (located in female germ cell nucleus) [direct assay: PMID 11171391]